Sigma factors

Organism: Bacillus subtilis 168
Source: SubtiWiki functional category

Genes and their functions:
- rsoA (BSU_33222): RNA polymerase sigma factor
   product: co-sigma factor (with sigO)
- sigA (BSU_25200): transcription
   product: RNA polymerase major sigma factor SigA
   modification: phosphorylated on Arg-365 [PMID 31221751]
   localization: cytoplasm [PMID 25313396]
   essential: yes
- sigB (BSU_04730): general stress response, biocontrol of fungal growth
   product: RNA polymerase sigma factor sigB
   effectors: sigB is activated during bacterial-fungal interaction (via rsbP) [PMID 30824454]
- sigD (BSU_16470): regulation of flagella, motility, chemotaxis and autolysis
   product: RNA polymerase sigma factor SigD
   effectors: interaction with flgM inhibits SigD activity [PMID 10207036]
- sigE (BSU_15320): transcription of sporulation genes (early mother cell)
   product: RNA polymerase sporulation mother cell-specific (early) sigma factor SigE
   reaction: RNA polymerase sigma factor, active in the mother cell
- sigF (BSU_23450): transcription of sporulation genes (early forespore)
   product: RNA polymerase forespore-specific (early) sigma factor SigF
- sigG (BSU_15330): transcription of sporulation genes (late forespore)
   product: RNA polymerase sporulation forespore-specific (late) sigma factor SigG
   effectors: csfB inhibits SigG activity [PMID 19497328]; the activity of sigG-containing RNA polymerase is modulated by ylyA [PMID 23678950]
- sigH (BSU_00980): transcription of early stationary phase genes (sporulation, competence)
   product: RNA polymerase sigma factor SigH
- sigI (BSU_13450): control of a class of heat shock genes
   product: RNA polymerase sigma factor SigI
   localization: information on binding sites can be found in the PRODORIC2 database
- sigK (BSU_25760): late mother cell-specific gene expression
   product: RNA polymerase sporulation-specific sigma factor(sigma-K) (5' part of the gene)
- sigKC (BSU_26390): late mother cell-specific gene expression
   product: RNA polymerase sporulation-specific sigma factor (SigK) (3' part of the interrupted sigK gene)
- sigL (BSU_34200): utilization of arginin, acetoin and fructose, required for cold adaptation
   product: RNA polymerase sigma-54 factor (sigma-L)
   reaction: Binding to promoters of the -12, -24 type
- sigM (BSU_09520): adaptation to inhibitors of peptidoglycan synthesis
   product: RNA polymerase ECF-type sigma factor sigM
   effectors: expression of csbB in the absence of yfhO causes constitutive activation of sigM [PMID 23632331]; shortage of available bactoprenol causes sigM activation [PMID 23632331]; antibiotics that block UndP recycling result in activation of SigM [PMID 38683856]; SigM is released from the YhdL-YhdK complex upon undecaprenyl-phosphate limitation [PMID 38683856]
- sigO (BSU_33230): RNA polymerase sigma factor
   product: co-sigma factor with rsoA
- sigV (BSU_27120): resistance to lytic enzymes
   product: RNA polymerase ECF-type sigma factor SigV
   effectors: activity is controlled by the interaction with rsiV, proteolytic degradation of rsiV releases active sigV [PMID 23687273]
- sigW (BSU_01730): adaptation to membrane-active compounds
   product: RNA polymerase ECF-type sigma factor SigW
   effectors: rsiW acts as antagonist of SigW (anti-SigW)
- sigX (BSU_23100): resistance to cationic antimcrobial peptides
   product: RNA polymerase ECF-type sigma factor SigX
   localization: cell membrane (according to UniProt)
- sigY (BSU_38700): maintenance of the SP prophage
   product: RNA polymerase ECF-type sigma factor SigY
- sigZ (BSU_26840): Transcription
   product: RNA polymerase ECF-type sigma factor SigZ
- xpf (BSU_12560): transcription of PBSX prophage genes
   product: PBSX prophage RNA polymerase sigma factor
- ylaC (BSU_14730): Transcription
   product: RNA polymerase ECF-type sigma factor YlaC
   effectors: ylaD acts as anti-sigma [PMID 16728958]

Parent categories: Information processing > Regulation of gene expression > Sigma factors and their control
